# EIF2S1
Type: protein
Organism: Homo sapiens
Identifier: P05198
Protein name: Eukaryotic translation initiation factor 2 subunit 1

Curated causal relations that act on it:
- BZW2 (eIF5-mimic protein 1) up-regulates the activity of EIF2S1 by binding.
  Evidence (PMID 31643092; Homo sapiens): BZW2, as an evolutionary highly conserved protein, interacts with eIF2 and eIF3 and promotes ternary complex formation in vitro
- CELF1 (CUGBP Elav-like family member 1) up-regulates the activity of EIF2S1 by binding.
  Evidence (PMID 16931514; Mus musculus, liver): These studies showed that both the increased levels of CUGBP1 and cdk4-mediated hyper-phosphorylation of CUGBP1 are involved in the age-associated induction of the CUGBP1-eIF2 complex. The CUGBP1-eIF2 complex is bound to C/EBPbeta mRNA in the liver of old animals, and this binding correlates with the increased amounts of liver-enriched activator protein and liver-enriched inhibitory protein.
- PPP1CC (Serine/threonine-protein phosphatase PP1-gamma catalytic subunit) up-regulates the activity of EIF2S1 by dephosphorylation.
  Evidence (PMID 27629041; Homo sapiens): Dephosphorylation of eIF2α is central to ISR signal termination to restore protein synthesis and normal cell functioning. It is mediated by protein phosphatase 1 (PP1) complex that recruits a PP1 catalytic subunit (PP1c) and one of the two regulatory subunits. In mammals, phosphatase activity is regulated by either PPP1R15A (also known as growth arrest and DNA damage‐inducible protein, GADD34), which is induced as part of the ISR. the GADD34–PP1 complex acts as an important negative feedback loop to restore protein synthesis once the ER stress has been resolved, and as such aids in cell survival
- EIF2B1 (Translation initiation factor eIF2B subunit alpha) up-regulates the activity of EIF2S1 as a guanine nucleotide exchange factor.
  Evidence (PMID 15054402; Homo sapiens): EIF2B converts the protein synthesis initiation factor 2 (eIF2) from an inactive GDP-bound form to an active eIF2-GTP complex owing to its guanine nucleotide exchange factor (GEF) activity.
- EIF2B2 (Translation initiation factor eIF2B subunit beta) up-regulates the activity of EIF2S1 as a guanine nucleotide exchange factor.
  Evidence (PMID 15054402; Homo sapiens): EIF2B converts the protein synthesis initiation factor 2 (eIF2) from an inactive GDP-bound form to an active eIF2-GTP complex owing to its guanine nucleotide exchange factor (GEF) activity.
- EIF2B3 (Translation initiation factor eIF2B subunit gamma) up-regulates the activity of EIF2S1 as a guanine nucleotide exchange factor.
  Evidence (PMID 15054402; Homo sapiens): EIF2B converts the protein synthesis initiation factor 2 (eIF2) from an inactive GDP-bound form to an active eIF2-GTP complex owing to its guanine nucleotide exchange factor (GEF) activity.
- EIF2B4 (Translation initiation factor eIF2B subunit delta) up-regulates the activity of EIF2S1 as a guanine nucleotide exchange factor.
  Evidence (PMID 15054402; Homo sapiens): EIF2B converts the protein synthesis initiation factor 2 (eIF2) from an inactive GDP-bound form to an active eIF2-GTP complex owing to its guanine nucleotide exchange factor (GEF) activity.
- EIF2B5 (Translation initiation factor eIF2B subunit epsilon) up-regulates the activity of EIF2S1 as a guanine nucleotide exchange factor.
  Evidence (PMID 15054402; Homo sapiens): EIF2B converts the protein synthesis initiation factor 2 (eIF2) from an inactive GDP-bound form to an active eIF2-GTP complex owing to its guanine nucleotide exchange factor (GEF) activity.
- EIF2AK1 (Eukaryotic translation initiation factor 2-alpha kinase 1) up-regulates EIF2S1 by phosphorylation at Ser49 (IEGMILLsELSRRRI).
  Evidence (PMID 10563826; Homo sapiens): The wild-type and ser-48 mutant proteins became extensively phosphorylated by eif-2 kinases present in the reticulocyte lysate. These findings support the hypothesis that the serine 48 residue is required for high-affinity interaction between eif2 alpha(p) and eif2b.
  Evidence (PMID 3352609; Homo sapiens): The wild-type and ser-48 mutant proteins became extensively phosphorylated by eif-2 kinases present in the reticulocyte lysate. These findings support the hypothesis that the serine 48 residue is required for high-affinity interaction between eif2 alpha(p) and eif2b.
- PPP1CA (Serine/threonine-protein phosphatase PP1-alpha catalytic subunit) down-regulates the activity of EIF2S1 by dephosphorylation at Ser51 (S-->L).
  Evidence (PMID 11381086; Homo sapiens): These experiments establish a strong correlation between PP1c binding by GADD34 and inactivation of the integrated stress response. Mutants of GADD34 that were incapable of inhibiting CHOP::GFP were also inactive in promoting eIF2α phosphatase activity in vitro (Fig. 6 D), supporting a role for eIF2α dephosphorylation in the inhibition of the integrated stress response.
- EIF2AK1 (Eukaryotic translation initiation factor 2-alpha kinase 1) down-regulates EIF2S1 by phosphorylation at Ser52 (MILLSELsRRRIRSI).
  Evidence (PMID 11041858; Homo sapiens): The wild-type and ser-48 mutant proteins became extensively phosphorylated by eif-2 kinases . The ser-51 mutant showed little covalent modification by the endogenous enzymes. Phosphorylation of the serine 51 residue in the alpha-subunit of translational initiation factor 2 in eukaryotes (eif2 alpha) impairs protein synthesis presumably by sequestering eif2b, a rate-limiting pentameric guanine nucleotide exchange protein which catalyzes the exchange of gtp for gdp in the eif2-gdp binary complex
  Evidence (PMID 3352609; Homo sapiens): The wild-type and ser-48 mutant proteins became extensively phosphorylated by eif-2 kinases . The ser-51 mutant showed little covalent modification by the endogenous enzymes. Phosphorylation of the serine 51 residue in the alpha-subunit of translational initiation factor 2 in eukaryotes (eif2 alpha) impairs protein synthesis presumably by sequestering eif2b, a rate-limiting pentameric guanine nucleotide exchange protein which catalyzes the exchange of gtp for gdp in the eif2-gdp binary complex
- EIF2AK1 (Eukaryotic translation initiation factor 2-alpha kinase 1) down-regulates the activity of EIF2S1 by phosphorylation.
  Evidence (PMID 24714526; Homo sapiens): HRI is an intracellular heme sensor that coordinates heme and globin synthesis in erythropoiesis by inhibiting protein synthesis of globins and heme biosynthetic enzymes during heme deficiency. HRI is a heme-regulated kinase that phosphorylates the α-subunit of eIF2 in heme deficiency, impairing another round of translational initiation and thereby inhibiting translation.
- EIF2AK2 (Interferon-induced, double-stranded RNA-activated protein kinase) down-regulates EIF2S1 by phosphorylation at Ser52 (MILLSELsRRRIRSI).
  Evidence (PMID 16179259; Homo sapiens): The antiviral protein kinase pkr inhibits protein synthesis by phosphorylating the translation initiation factor eif2alpha on ser51the protein kinases pkr, hri, perk, and gcn2 specifically phosphorylate ser51 on the _ subunit of the translation initiation factor eif2, a gtp binding protein that delivers the initiator methionyl-trna to the small ribosomal subunit in the first step of translation initiation. Phosphorylation of eif2_ converts eif2 from a substrate to an inhibitor of its gdp-gtp exchange factor eif2b, thereby blocking protein synthesis
- EIF2AK2 (Interferon-induced, double-stranded RNA-activated protein kinase) down-regulates the activity of EIF2S1 by phosphorylation.
  Evidence (PMID 31226023; Homo sapiens): Besides PERK, eIF2α can also be phosphorylated by three other kinases: heme-regulated inhibitor kinase (HRI), general control nonderepressible 2 (GCN2), and PKR. PKR is an interferon-stimulated gene (ISG) activated by binding of double-stranded RNA (dsRNA), a common intermediate during the replication of DNA and RNA viruses. Together, these four eIF2α kinases and their convergent downstream signaling pathways are known as the integrated stress response (ISR)
- EIF2AK3 (Eukaryotic translation initiation factor 2-alpha kinase 3) down-regulates the activity of EIF2S1 by phosphorylation at Ser52 (MILLSELsRRRIRSI).
  Evidence (PMID 31226023; Homo sapiens): Activated PERK phosphorylates the α subunit of eukaryotic initiation factor 2 (eIF2α), which inhibits the conversion of inactive GDP-bound eIF2α back to the active GTP-bound form, thereby suppressing translation initiation.
  Evidence (PMID 30070006; Homo sapiens): The integrated stress response is characterized by the phosphorylation of eukaryotic initiation factor-2α (eIF2α) on serine 51 by one out of four specific kinases (EIF2AK1 to 4)
  Evidence (PMID 25660019; Homo sapiens): We now demonstrate a major role for Rheb in inhibiting protein synthesis by enhancing the phosphorylation of eIF2α by protein kinase-like ER kinase (PERK).
- EIF2AK3 (Eukaryotic translation initiation factor 2-alpha kinase 3) down-regulates EIF2S1 by phosphorylation at Ser52 (MILLSELsRRRIRSI).
  Evidence (PMID 17998206; Homo sapiens): The endoplasmic reticulum (er)-resident protein kinase perk attenuates protein synthesis in response to er stress through the phosphorylation of translation initiation factor eif2_ at serine 51 / a modification that blocks initiation
- EIF2AK4 (eIF-2-alpha kinase GCN2) down-regulates the activity of EIF2S1 by phosphorylation at Ser52 (MILLSELsRRRIRSI).
  Evidence (PMID 32513922; Homo sapiens): Translation initiation factor 2α [eukaryotic translation initiation factor 2α (eIF2α)] kinase phosphorylates serine51 (Ser51) of eIF2α and downregulates cellular protein synthesis.
- SYVN1 (E3 ubiquitin-protein ligase synoviolin) destabilizes EIF2S1 by ubiquitination.
  Evidence (PMID 29233968; Homo sapiens): HRD1 overexpression also decreased the expression of eIF2alpha and p-eIF2alpha in HKC-8 cells. HRD1 promoted eIF2alpha ubiquitylation and degradation, thereby providing a protective mechanism that suppressed tubular epithelial cell apoptosis.
- PRKCD (Protein kinase C delta type) acts, with unknown effect, on EIF2S1 by phosphorylation at Ser52 (MILLSELsRRRIRSI).
  Evidence (PMID 1677563; in vitro): Of four other protein kinases tested only protein kinase C (PKC) phosphorylated P(45-56), with complete dependence on phosphatidylserine. Only the residue corresponding to serine-51 in eIF-2 alpha was phosphorylated by HCR, dsI or PKC.
- THAP12 (52 kDa repressor of the inhibitor of the protein kinase) acts, with unknown effect, on EIF2S1 by phosphorylation at Ser52 (MILLSELsRRRIRSI).
  Evidence (PMID 10542257; in vitro): The mammalian kinases PKR and HRI and the yeast kinase GCN2 specifically phosphorylate Ser-51 on the alpha subunit of the translation initiation factor eIF2.